Curated chemical-gene interactions, Comparative Toxicogenomics Database
Organism: Danio rerio

Effects on cell and tissue processes:
- [[chromic chloride results in increased abundance of Chromium] which affects bile acid metabolic process] which results in increased abundance of the compound, in Embryo, Nonmammalian (PMID 36727205)
- [[Potassium Dichromate results in increased abundance of Chromium] which affects bile acid metabolic process] which results in increased abundance of the compound, in Embryo, Nonmammalian (PMID 36727205)

Compound: 3,7-dihydroxy-5-cholestenoic acid (MeSH C063075)
